Reaction: dTDPglucose 4-epimerase
KEGG reaction R02984

## Equation
dTDP-glucose <=> dTDP-galactose

## Compounds
* dTDP-glucose (C00842, C16H26N2O16P2)
* dTDP-galactose (C02097, C16H26N2O16P2)

## Substrate-product pairs
* dTDP-glucose / dTDP-galactose (RC00289)

## Enzymes
* UDP-glucose 4-epimerase (EC 5.1.3.2)

## Orthologs
* UDP-glucose 4-epimerase (galE, GALE, K01784): human GALE; budding yeast GAL10; Arabidopsis UGE1, UGE3, RHD1, UGE5, UGE2; E. coli galE
